An enzyme

Reaction:
  ATP + 2-deoxy-D-ribose = ADP + 2-deoxy-D-ribose 5-phosphate

Reactions in KEGG:
  2-Deoxy-D-ribose 5-phosphate + ADP <=> Deoxyribose + ATP (R02750)

Substrates:
  ATP; 2-deoxy-D-ribose

Products:
  ADP; 2-deoxy-D-ribose 5-phosphate

Pathways:
  Pentose phosphate pathway (ec00030)
  Metabolic pathways (ec01100)

This enzyme is deoxyribokinase.
EC 2.7.1.229
Class: Transferases > Transferring phosphorus-containing groups > Phosphotransferases with an alcohol group as acceptor
Systematic name: ATP:2-deoxy-D-ribose 5-phosphotransferase
Also called: deoK (gene name)

Comment:
  The enzyme, characterized from bacteria, is much more active with 2-deoxy-D-ribose than with D-ribose. cf. EC 2.7.1.15, ribokinase.

Orthologs:
  deoxyribokinase (deoK, K28747)

History:
  EC 2.7.1.229 created 2019

References:
  DOMAGK GF and HORECKER BL. Pentose fermentation by Lactobacillus plantarum. V. Fermentation of 2-deoxy-D-ribose. J Biol Chem 233:283-6 (1958) PMID:13563487
  GINSBURG A. A deoxyribokinase from Lactobacillus plantarum. J Biol Chem 234:481-7 (1959) PMID:13641245
  Hoffee PA. 2-deoxyribose gene-enzyme complex in Salmonella typhimurium. I. Isolation and enzymatic characterization of 2-deoxyribose-negative mutants. J Bacteriol 95:449-57 (1968) PMID:4867740
  Tourneux L et al. Genetic and biochemical characterization of Salmonella enterica serovar typhi deoxyribokinase. J Bacteriol 182:869-73 (2000) PMID:10648508
